Curated chemical-gene interactions, Comparative Toxicogenomics Database
Organism: organism not stated

The compound results in decreased activity of protein:
- FLT3 (PMID 33393294)

The compound results in decreased activity of protein mutant form:
- FLT3 (PMID 33393294)

Interactions in context:
- Flumazenil inhibits the reaction [the compound promotes the reaction [gamma-Aminobutyric Acid results in increased activity of [GABRA1 protein binds to GABRB2 protein binds to GABRG2 protein]]] (PMID 15231642)
- the compound promotes the reaction [gamma-Aminobutyric Acid results in increased activity of [GABRA1 protein binds to GABRB2 protein binds to GABRG2 protein]] (PMID 15231642)
- the compound promotes the reaction [gamma-Aminobutyric Acid results in increased activity of [GABRA6 protein binds to GABRB2 protein binds to GABRG2 protein]] (PMID 15231642)

Compound: hispidulin (MeSH C055957)
